# Delphinidin 3-O-glucoside <=> Malvidin 3-O-glucoside
KEGG reaction R06550

Equation
Delphinidin 3-O-glucoside <=> Malvidin 3-O-glucoside

Compounds
* Delphinidin 3-O-glucoside (C12138, C21H21O12)
* Malvidin 3-O-glucoside (C12140, C23H25O12)

Substrate-product pairs
* Delphinidin 3-O-glucoside / Malvidin 3-O-glucoside (RC01558)

Pathways
* Anthocyanin biosynthesis (map00942)

Comment
* methyltransferase
